Type I and III interferons response following SARS-CoV-2 sensing during controlled (left and central cell) and uncontrolled (right cell) infection
Type I and III IFN-mediated antiviral actions counteracted by SARS-CoV-2 proteins and host inherited factors. Jorge Quarleri, et al. Cytokine Growth Factor Rev. 2021 Feb 9 ;58:55-65. PMC7871890, F1

Type I and III interferons response following SARS-CoV-2 sensing during controlled (left and central cell) and uncontrolled (right cell) infection. Schematic representing the canonical pathway of pathogen recognition receptor (PRR) sensing of intracellular pathogens. Pathogen-associated molecular patterns (PAMPs) -such as viral RNA- are recognized by pathogen recognition receptors –PRRs- (RIG-1, MDA5, and LGP2) lead to activation and phosphorylation of IRF3/7 and IRF1, their nuclear traslocation, and drive the expression of both types I and III interferons. Both interferons are translated and secreted from the infected cell in an autocrine or paracrine manner. Upon engagement of IFN-I to the IFNAR and of IFN-III to the IFNLR receptor, signal transductions start, leading to the expression of interferon-stimulated genes (ISG). These opposite scenarios compare the IFN-I/III optimal response controlling SARS-CoV-2 infection (left and central cell), and the counteracted and/or deficient IFN-I/III response (right cell) associated with high virus replication, immune-mediated complications (including down-regulation of ISGs, together with exacerbated NF-κB activation), and lung immunopathology (“cytokine storm”, accumulation of monocytes, vascular damage, and abnormal T cell response).

Possible Homo sapiens genes, matched automatically to the figure's text: IFNAR1, IFNAR2, IFNLR1, ACE2, JAK1, TYK2, STAT1, STAT2, TLR7, MAVS, MYD88, TBK1, IRF1, IRF3, IL1B
